Reaction: (1S,2S,4S)-dihydrocarveol (MNXM4908) + NADP(+) (MNXM5) = decanal (MNXM7260) + NADPH (MNXM738702)
Not balanced or not checked.
Compounds:
- (1S,2S,4S)-dihydrocarveol (MNXM4908; chebi:50235), C10H18O, charge 0, SMILES C=C(C)[C@H]1CC[C@H](C)[C@@H](O)C1
- NADP(+) (MNXM5; chebi:58349), C21H25N7O17P3, charge -3, SMILES NC(=O)C1=CC=C[N+]([C@@H]2O[C@H](COP(=O)([O-])OP(=O)([O-])OC[C@H]3O[C@@H](N4C=NC5=C4N=CN=C5N)[C@H](OP(=O)([O-])[O-])[C@@H]3O)[C@@H](O)[C@H]2O)=C1
- decanal (MNXM7260; chebi:31457), C10H20O, charge 0, SMILES CCCCCCCCCC=O
- NADPH (MNXM738702; chebi:57783), C21H26N7O17P3, charge -4, SMILES NC(=O)C1=CN([C@@H]2O[C@H](COP(=O)([O-])OP(=O)([O-])OC[C@H]3O[C@@H](N4C=NC5=C4N=CN=C5N)[C@H](OP(=O)([O-])[O-])[C@@H]3O)[C@@H](O)[C@H]2O)C=CC1

The same reaction in each source database:
- ModelSEED: NADP + 3 H+ + (1S,2S,4S)-Dihydrocarveol = NADPH + Decanal

Names: alcohol dehydrogenase [NAD(P)+]; ALCOHOL-DEHYDROGENASE-NADP+-RXN.c.metaexp.CPD-10026_CPD-8490_NADP_NADPH; alcohol dehydrogenase [NAD(P)]; alcohol:NAD(P)+ oxidoreductase; aldehyde reductase (NADPH/NADH); retinal reductase; alcohol dehydrogenase [NAD(P)(+)]
EC numbers: 1.1.1.71 (alcohol dehydrogenase [NAD(P)(+)])
Source identifiers: ModelSEED rxn35758
MetaNetX MNXR181094
